# Kynurenine--oxoglutarate transaminase 1 (gene CCBL1, UniProt Q16773, HMDBP00464, locus 9q34.11); also called Cysteine-S-conjugate beta-lyase, GTK, Glutamine transaminase K, Glutamine--phenylpyruvate transaminase, KATI, Kynurenine aminotransferase I, Kynurenine--oxoglutarate transaminase I

Organism: Homo sapiens
Type: enzyme
EC: 2.6.1.7, 4.4.1.13, 2.6.1.64
Location: Cytoplasm
General function: Involved in 1-aminocyclopropane-1-carboxylate synthase activity
Specific function: Catalyzes the irreversible transamination of the L-tryptophan metabolite L-kynurenine to form kynurenic acid (KA). Metabolizes the cysteine conjugates of certain halogenated alkenes and alkanes to form reactive metabolites. Catalyzes the beta-elimination of S-conjugates and Se-conjugates of L-(seleno)cysteine, resulting in the cleavage of the C-S or C-Se bond.
Domains: Aminotran_1_2 (PF00155)

## Reactions
reaction R01956 (experimental data)
RS-CH(2)-CH(NH(3)(+))COO(-) + Water = RSH+Ammonia + Pyruvic acid (experimental data)
L-3-Hydroxykynurenine + Oxoglutaric acid = 4-(2-Amino-3-hydroxyphenyl)-2,4-dioxobutanoic acid + Glutamic acid (experimental data; R04171)
reaction R09373 (experimental data)

## Pathways
Chemical carcinogenesis - DNA adducts (map05204); L-kynurenine degradation; Selenocompound metabolism (map00450); Tryptophan metabolism (map00380)

## Associated metabolites
Pyridoxal 5'-phosphate; Kynurenic acid; L-Kynurenine; L-Phenylalanine; L-Glutamine (PMID 17112493); Oxoglutaric acid; 4-(2-Aminophenyl)-2,4-dioxobutanoic acid; L-Glutamic acid; Phenylpyruvic acid; 2-Keto-glutaramic acid; Water; Ammonia; Pyruvic acid; L-3-Hydroxykynurenine; 4-(2-Amino-3-hydroxyphenyl)-2,4-dioxobutanoic acid; Se-Methylselenocysteine; 2-Oxo-4-methylthiobutanoic acid; Methylselenopyruvate; L-Methionine

## Gene Ontology
Biological process: tryptophan catabolic process; cellular amino acid biosynthetic process; L-phenylalanine catabolic process; L-kynurenine catabolic process
Cellular component: cytosol; nucleus
Function: binding; catalytic activity; transferase activity; lyase activity; transferase activity, transferring nitrogenous groups; cofactor binding; pyridoxal phosphate binding; carbon-sulfur lyase activity; 1-aminocyclopropane-1-carboxylate synthase activity
Molecular function: kynurenine-oxoglutarate transaminase activity; pyridoxal phosphate binding; cysteine-S-conjugate beta-lyase activity; glutamine-phenylpyruvate transaminase activity; L-glutamine:pyruvate aminotransferase activity; L-phenylalanine-oxaloacetate transaminase activity; L-phenylalanine:pyruvate aminotransferase activity
Process: metabolic process; biosynthetic process

## References
PMID 15489334, PMID 15164053, PMID 7883047, PMID 15364907, PMID 19338303